Multiocular organoids from human induced pluripotent stem cells displayed retinal, corneal, and retinal pigment epithelium lineages
Multiocular organoids from human induced pluripotent stem cells displayed retinal, corneal, and retinal pigment epithelium lineages. Helena Isla-Magrané, et al. Stem Cell Res Ther. 2021;12:581. PMC8607587, F1

Schematic representation of the hiPSC differentiation protocol for multizone ocular progenitor cells and multiocular organoids. A, B Schemes of the differentiation protocol for the 2D generation of multizone ocular progenitor cells (mzOPCs) consisting of neuroectoderm, surface ectoderm and neural crest structures. At day 30, mzOPCs were manually picked and developed in suspension into 3D multiocular, retinal, corneal, and RPE organoids. Abbreviations: ATRA, all-trans retinoic acid; bFGF, basic fibroblast growth factor; DIV, days in vitro; DKK1, Dickkopf WNT Signaling Pathway Inhibitor 1; hiPSC, human induced pluripotent stem cells; IGF1, insulin-like growth factor 1; T3, triiodothyronine; RPE, retinal pigment epithelium

Candidate Homo sapiens genes, from OCR of the figure and alias matching: DKK1, IGF1, RPE
